MNXR110645: R06920

Reaction: 1,2-Dihydroxy-8-carboxynaphthalene = cis-1,2-Dihydroxy-1,2-dihydro-8-carboxynaphthalene
Not balanced or not checked.
Compounds:
- 1,2-Dihydroxy-8-carboxynaphthalene (MNXM32154; keggC:C14093), C11H8O4, charge 0, SMILES O=C(O)C1=CC=CC2=C1C(O)=C(O)C=C2
- cis-1,2-Dihydroxy-1,2-dihydro-8-carboxynaphthalene (MNXM46902; keggC:C14092), C11H10O4, charge 0, SMILES O=C(O)C1=CC=CC2=C1[C@@H](O)[C@@H](O)C=C2
EC numbers: 1.1.-.-

The same reaction in each source database:
- KEGG R06920: cis-1,2-Dihydroxy-1,2-dihydro-8-carboxynaphthalene <=> 1,2-Dihydroxy-8-carboxynaphthalene
- ModelSEED rxn04729 (R06920): cis-1,2-Dihydroxy-1,2-dihydro-8-carboxynaphthalene = 2 H+ + 1,2-Dihydroxy-8-carboxynaphthalene
